Reaction: FMNH2 + Dehydro coenzyme F420-0 = FMN + F420-0(2-)
Mass and charge balanced.

The same reaction in each source database:
- KEGG: Coenzyme F420-0 + FMN <=> Dehydro coenzyme F420-0 + Reduced FMN

Names: dehydro coenzyme F420 reductase
EC numbers: 1.3.8.17 (dehydro coenzyme F420 reductase)
Source identifiers: KEGG R12720
MetaNetX MNXR192791
